Organism: Homo sapiens
Source: OmniPath curated transcription factor targets

Targets, with the resources that list them (70):
- ADIRF (adipogenesis regulatory factor): ENCODE-distal
- AFTPH (aftiphilin): ENCODE-distal
- ANKRD30BL (ankyrin repeat domain 30B like): ENCODE-proximal
- CALML5 (calmodulin like 5): ENCODE-distal
- CAPS (calcyphosine): ENCODE-distal
- CASP14 (caspase 14): ENCODE-distal
- CCNK (cyclin K): ENCODE-distal
- CD22 (CD22 molecule): ENCODE-distal
- CD37 (CD37 molecule): ENCODE-distal
- CD79A (CD79a molecule): ENCODE-distal
- CEACAM21 (CEA cell adhesion molecule 21): ENCODE-distal
- CEACAM5 (CEA cell adhesion molecule 5): ENCODE-distal
- CEACAM6 (CEA cell adhesion molecule 6): ENCODE-distal
- CLEC17A (C-type lectin domain containing 17A): ENCODE-distal
- CMKLR1 (chemerin chemokine-like receptor 1): ENCODE-distal
- DEGS2 (delta 4-desaturase, sphingolipid 2): ENCODE-distal
- DMKN (dermokine): ENCODE-distal
- DSC1 (desmocollin 1): ENCODE-distal
- DSC2 (desmocollin 2): ENCODE-distal
- DSG1 (desmoglein 1): ENCODE-distal
- DSG3 (desmoglein 3): ENCODE-distal
- DUSP22 (dual specificity phosphatase 22): ENCODE-proximal
- EBI3 (Epstein-Barr virus induced 3): ENCODE-distal
- ETFB (electron transfer flavoprotein subunit beta): ENCODE-distal
- EVL (Enah/Vasp-like): ENCODE-distal
- FAHD2B (fumarylacetoacetate hydrolase domain containing 2B): ENCODE-distal
- FCER2 (Fc epsilon receptor II): ENCODE-distal
- FXYD3 (FXYD domain containing ion transport regulator 3): ENCODE-distal
- GNA15 (G protein subunit alpha 15): ENCODE-distal
- GPR55 (G protein-coupled receptor 55): ENCODE-distal
- GRHL3 (grainyhead like transcription factor 3): ENCODE-distal
- GSC (goosecoid homeobox): ENCODE-distal
- GSDMA (gasdermin A): ENCODE-distal
- HCST (hematopoietic cell signal transducer): ENCODE-distal
- HSH2D (hematopoietic SH2 domain containing): ENCODE-distal
- IGFLR1 (IGF like family receptor 1): ENCODE-distal
- IL12RB1 (interleukin 12 receptor subunit beta 1): ENCODE-distal
- IL4I1 (interleukin 4 induced 1): ENCODE-distal
- IRF2 (interferon regulatory factor 2): ENCODE-distal
- KRT13 (keratin 13): ENCODE-distal
- KRT14 (keratin 14): ENCODE-distal
- KRT15 (keratin 15): ENCODE-distal
- KRT31 (keratin 31): ENCODE-distal
- KRTDAP (keratinocyte differentiation associated protein): ENCODE-distal
- LAMA3 (laminin subunit alpha 3): ENCODE-distal
- LSR (lipolysis stimulated lipoprotein receptor): ENCODE-distal
- MMRN2 (multimerin 2): ENCODE-distal
- MYH14 (myosin heavy chain 14): ENCODE-distal
- NAPSA (napsin A aspartic peptidase): ENCODE-distal
- NIBAN3 (niban apoptosis regulator 3): ENCODE-distal
- PLCG2 (phospholipase C gamma 2): ENCODE-distal
- POU2F2 (POU class 2 homeobox 2): ENCODE-distal
- PROM2 (prominin 2): ENCODE-distal
- RASAL3 (RAS protein activator like 3): ENCODE-distal
- RUNX3 (RUNX family transcription factor 3): ENCODE-distal
- SBSN (suprabasin): ENCODE-distal
- SDR42E1 (short chain dehydrogenase/reductase family 42E, member 1): ENCODE-distal
- SELPLG (selectin P ligand): ENCODE-distal
- SLC16A14 (solute carrier family 16 member 14): ENCODE-distal
- SLC2A5 (solute carrier family 2 member 5): ENCODE-distal
- SLC35D4 (solute carrier family 35 member D4): ENCODE-distal
- SP140 (SP140 nuclear body protein): ENCODE-distal
- SPIB (Spi-B transcription factor): ENCODE-distal
- TLR1 (toll like receptor 1): ENCODE-distal
- TLR10 (toll like receptor 10): ENCODE-distal
- TLR6 (toll like receptor 6): ENCODE-distal
- TRAF3 (TNF receptor associated factor 3): ENCODE-distal
- UPK2 (uroplakin 2): ENCODE-distal
- ZBTB32 (zinc finger and BTB domain containing 32): ENCODE-distal
- ZCCHC7 (zinc finger CCHC-type containing 7): ENCODE-distal

Transcription factor: WRNIP1 (WRN helicase interacting protein 1)
